Category: 6p22.1
Organism: Homo sapiens
Source: CancerGeneCensus, chr band

Members (3):
1. H4C4, HLA-A, TRIM27